RHEA:16589: glucoside 3-dehydrogenase (acceptor)

Enzyme classification: EC 1.1.99.13, glucoside 3-dehydrogenase (acceptor)
Equation: sucrose + A = 3-dehydro-alpha-D-glucosyl beta-D-fructofuranoside + AH2
Left side:
- sucrose: CHEBI:17992; formula C12H22O11, charge 0; SMILES OC[C@H]1O[C@@](CO)(O[C@H]2O[C@H](CO)[C@@H](O)[C@H](O)[C@H]2O)[C@@H](O)[C@@H]1O
- A [hydrogen acceptor]: CHEBI:13193; formula R, charge 0; SMILES *
Right side:
- 3-dehydro-alpha-D-glucosyl beta-D-fructofuranoside [3-ketosucrose]: CHEBI:17429; formula C12H20O11, charge 0; SMILES O=C1[C@@H](O)[C@@H](O[C@]2(CO)O[C@H](CO)[C@@H](O)[C@@H]2O)O[C@H](CO)[C@H]1O
- AH2 [hydrogen donor]: CHEBI:17499; formula H2R, charge 0; SMILES [H]*[H]
Reaction SMILES (left to right): OC[C@H]1O[C@@](CO)(O[C@H]2O[C@H](CO)[C@@H](O)[C@H](O)[C@H]2O)[C@@H](O)[C@@H]1O.*>>O=C1[C@@H](O)[C@@H](O[C@]2(CO)O[C@H](CO)[C@@H](O)[C@@H]2O)O[C@H](CO)[C@H]1O.[H]*[H]
Status: approved, chemically balanced.
Gene Ontology function: GO:0033757 glucoside 3-dehydrogenase activity
Cross-references: MetaCyc GLUCOSIDE-3-DEHYDROGENASE-RXN; KEGG R00808

Literature: PMID:6038493
